Pathway: thiamine diphosphate biosynthesis
Organism: Bifidobacterium animalis subsp. lactis (strain AD011)

Class: Cofactor biosynthesis

Sub-pathway: 4-methyl-5-(2-phosphoethyl)-thiazole from 5-(2-hydroxyethyl)-4-methylthiazole
Step 1 of 1: Hydroxyethylthiazole kinase, gene thiM (BLA_0814), UniProt B8DSX7, EC 2.7.1.50
  5-(2-hydroxyethyl)-4-methylthiazole + ATP = 4-methyl-5-(2-phosphooxyethyl)-thiazole + ADP + H(+) [RHEA:24212]
  Cofactors: Mg(2+)
  Evidence for the pathway: by sequence model
